Lipoteichoic acid biosynthesis in Staphylococcus aureus (strain NCTC 8325 / PS 47)

Class: Cell wall biogenesis

Member: D-alanine--D-alanyl carrier protein ligase, gene dltA (SAOUHSC_00869), UniProt Q2FZW6, EC 6.2.1.54
  holo-[D-alanyl-carrier protein] + D-alanine + ATP = D-alanyl-[D-alanyl-carrier protein] + AMP + diphosphate [RHEA:55132]
  Location: Cytoplasm
  Evidence for the pathway: by sequence model
Member: D-alanyl carrier protein, gene dltC (SAOUHSC_00871), UniProt Q2FZW4
  Location: Cytoplasm
  Function: Carrier protein involved in the D-alanylation of lipoteichoic acid (LTA). The loading of thioester-linked D-alanine onto DltC is catalyzed by D-alanine--D-alanyl carrier protein ligase DltA. The DltC-carried D-alanyl group is further transferred to cell membrane phosphatidylglycerol (PG) by forming an ester bond, probably catalyzed by DltD. D-alanylation of LTA plays an important role in modulating the properties of the cell wall in Gram-positive bacteria, influencing the net charge of the cell wall.
  Evidence for the pathway: by sequence model
Member: Protein DltD, gene dltD (SAOUHSC_00872), UniProt Q2FZW3
  Location: Cell membrane; Single-pass type II membrane protein; Extracellular side
  Function: Involved in the D-alanylation of lipoteichoic acid (LTA). Could be responsible for the transfer of DltC-carried D-alanyl groups to cell membrane phosphatidylglycerol (PG), or alternatively of D-alanine residues from D-Ala-undecaprenol phosphate to the poly(glycerophosphate) chains of LTA. D-alanylation of LTA plays an important role in modulating the properties of the cell wall in Gram-positive bacteria, influencing the net charge of the cell wall.
  Evidence for the pathway: by similarity
Member: Proton-coupled antiporter flippase LtaA, gene ltaA (SAOUHSC_00952), UniProt Q2FZP8
  Regulation: Flipping activity is inhibited by increasing concentrations of gentiobiose, a disaccharide with the same chemical composition and conformation as the anchor-LLD headgroup. Not inhibited by other disaccharides such as lactose, sucrose and trehalose at a similar concentration.
  Location: Cell membrane; Multi-pass membrane protein
  Function: Proton-coupled antiporter flippase that catalyzes the translocation, from the inner to the outer leaflet of the cell membrane, of the lipid-linked disaccharide (anchor-LLD) that anchors lipoteichoic acids (LTA) to the cell membrane (PubMed:17209021, PubMed:32367070). Displays high selectivity towards the headgroup of its substrate (PubMed:32367070). Plays an important role during infection (PubMed:17209021). Contributes to S.aureus survival under physiological acidic conditions (PubMed:32367070).
  Evidence for the pathway: experimental (PMID:17209021)
Member: Lipoteichoic acid synthase, gene ltaS (SAOUHSC_00728), UniProt Q2G093, EC 2.7.8.-
  Location: Cell membrane; Multi-pass membrane protein. [Processed glycerol phosphate lipoteichoic acid synthase]: Secreted
  Function: Catalyzes the polymerization of lipoteichoic acid (LTA) polyglycerol phosphate, a reaction that presumably uses phosphatidylglycerol (PG) as substrate. Is required for staphylococcal growth and cell division process.
